S-adenosyl-L-methionine biosynthesis in Yersinia pseudotuberculosis serotype IB (strain PB1/+)

Class: Amino-acid biosynthesis

Sub-pathway: S-adenosyl-L-methionine from L-methionine
Step 1 of 1: S-adenosylmethionine synthase, gene metK (YPTS_3335), UniProt B2K0S7, EC 2.5.1.6
  L-methionine + ATP + H2O = S-adenosyl-L-methionine + phosphate + diphosphate [RHEA:21080]
  Cofactors: Mg(2+), K(+)
  Location: Cytoplasm
  Function: Catalyzes the formation of S-adenosylmethionine (AdoMet) from methionine and ATP. The overall synthetic reaction is composed of two sequential steps, AdoMet formation and the subsequent tripolyphosphate hydrolysis which occurs prior to release of AdoMet from the enzyme.
  Evidence for the pathway: by sequence model
